Curated chemical-gene interactions, Comparative Toxicogenomics Database (part 17 of 31)
Organism: Homo sapiens

- [INS protein co-treated with Dexamethasone co-treated with 1-Methyl-3-isobutylxanthine co-treated with the compound co-treated with bisphenol A] results in increased expression of NLE1 mRNA (PMID 28628672)
- [INS protein co-treated with Dexamethasone co-treated with 1-Methyl-3-isobutylxanthine co-treated with the compound co-treated with bisphenol A] results in increased expression of NMT1 mRNA (PMID 28628672)
- [INS protein co-treated with Dexamethasone co-treated with 1-Methyl-3-isobutylxanthine co-treated with the compound co-treated with bisphenol A] results in increased expression of NRN1 mRNA (PMID 28628672)
- [INS protein co-treated with Dexamethasone co-treated with 1-Methyl-3-isobutylxanthine co-treated with the compound co-treated with bisphenol A] results in increased expression of NRP1 mRNA (PMID 28628672)
- [INS protein co-treated with Dexamethasone co-treated with 1-Methyl-3-isobutylxanthine co-treated with the compound co-treated with bisphenol A] results in increased expression of NRP2 mRNA (PMID 28628672)
- [INS protein co-treated with Dexamethasone co-treated with 1-Methyl-3-isobutylxanthine co-treated with the compound co-treated with bisphenol A] results in increased expression of NTHL1 mRNA (PMID 28628672)
- [INS protein co-treated with Dexamethasone co-treated with 1-Methyl-3-isobutylxanthine co-treated with the compound co-treated with bisphenol A] results in increased expression of NTN1 mRNA (PMID 28628672)
- [INS protein co-treated with Dexamethasone co-treated with 1-Methyl-3-isobutylxanthine co-treated with the compound co-treated with bisphenol A] results in increased expression of NUDCD2 mRNA (PMID 28628672)
- [INS protein co-treated with Dexamethasone co-treated with 1-Methyl-3-isobutylxanthine co-treated with the compound co-treated with bisphenol A] results in increased expression of NUDT16 mRNA (PMID 28628672)
- [INS protein co-treated with Dexamethasone co-treated with 1-Methyl-3-isobutylxanthine co-treated with the compound co-treated with bisphenol A] results in increased expression of NUDT4 mRNA (PMID 28628672)
- [INS protein co-treated with Dexamethasone co-treated with 1-Methyl-3-isobutylxanthine co-treated with the compound co-treated with bisphenol A] results in increased expression of NUDT6 mRNA (PMID 28628672)
- [INS protein co-treated with Dexamethasone co-treated with 1-Methyl-3-isobutylxanthine co-treated with the compound co-treated with bisphenol A] results in increased expression of NUP155 mRNA (PMID 28628672)
- [INS protein co-treated with Dexamethasone co-treated with 1-Methyl-3-isobutylxanthine co-treated with the compound co-treated with bisphenol A] results in increased expression of NUP37 mRNA (PMID 28628672)
- [INS protein co-treated with Dexamethasone co-treated with 1-Methyl-3-isobutylxanthine co-treated with the compound co-treated with bisphenol A] results in increased expression of NUP43 mRNA (PMID 28628672)
- [INS protein co-treated with Dexamethasone co-treated with 1-Methyl-3-isobutylxanthine co-treated with the compound co-treated with bisphenol A] results in increased expression of OBI1 mRNA (PMID 28628672)
- [INS protein co-treated with Dexamethasone co-treated with 1-Methyl-3-isobutylxanthine co-treated with the compound co-treated with bisphenol A] results in increased expression of OGN mRNA (PMID 28628672)
- [INS protein co-treated with Dexamethasone co-treated with 1-Methyl-3-isobutylxanthine co-treated with the compound co-treated with bisphenol A] results in increased expression of OLFML1 mRNA (PMID 28628672)
- [INS protein co-treated with Dexamethasone co-treated with 1-Methyl-3-isobutylxanthine co-treated with the compound co-treated with bisphenol A] results in increased expression of OLFML3 mRNA (PMID 28628672)
- [INS protein co-treated with Dexamethasone co-treated with 1-Methyl-3-isobutylxanthine co-treated with the compound co-treated with bisphenol A] results in increased expression of OMD mRNA (PMID 28628672)
- [INS protein co-treated with Dexamethasone co-treated with 1-Methyl-3-isobutylxanthine co-treated with the compound co-treated with bisphenol A] results in increased expression of OR7E13P mRNA (PMID 28628672)
- [INS protein co-treated with Dexamethasone co-treated with 1-Methyl-3-isobutylxanthine co-treated with the compound co-treated with bisphenol A] results in increased expression of ORMDL1 mRNA (PMID 28628672)
- [INS protein co-treated with Dexamethasone co-treated with 1-Methyl-3-isobutylxanthine co-treated with the compound co-treated with bisphenol A] results in increased expression of ORMDL3 mRNA (PMID 28628672)
- [INS protein co-treated with Dexamethasone co-treated with 1-Methyl-3-isobutylxanthine co-treated with the compound co-treated with bisphenol A] results in increased expression of OS9 mRNA (PMID 28628672)
- [INS protein co-treated with Dexamethasone co-treated with 1-Methyl-3-isobutylxanthine co-treated with the compound co-treated with bisphenol A] results in increased expression of P4HTM mRNA (PMID 28628672)
- [INS protein co-treated with Dexamethasone co-treated with 1-Methyl-3-isobutylxanthine co-treated with the compound co-treated with bisphenol A] results in increased expression of PAIP1 mRNA (PMID 28628672)
- [INS protein co-treated with Dexamethasone co-treated with 1-Methyl-3-isobutylxanthine co-treated with the compound co-treated with bisphenol A] results in increased expression of PAIP2B mRNA (PMID 28628672)
- [INS protein co-treated with Dexamethasone co-treated with 1-Methyl-3-isobutylxanthine co-treated with the compound co-treated with bisphenol A] results in increased expression of PAIP2 mRNA (PMID 28628672)
- [INS protein co-treated with Dexamethasone co-treated with 1-Methyl-3-isobutylxanthine co-treated with the compound co-treated with bisphenol A] results in increased expression of PAPOLG mRNA (PMID 28628672)
- [INS protein co-treated with Dexamethasone co-treated with 1-Methyl-3-isobutylxanthine co-treated with the compound co-treated with bisphenol A] results in increased expression of PARD3 mRNA (PMID 28628672)
- [INS protein co-treated with Dexamethasone co-treated with 1-Methyl-3-isobutylxanthine co-treated with the compound co-treated with bisphenol A] results in increased expression of PARP3 mRNA (PMID 28628672)
- [INS protein co-treated with Dexamethasone co-treated with 1-Methyl-3-isobutylxanthine co-treated with the compound co-treated with bisphenol A] results in increased expression of PAX7 mRNA (PMID 28628672)
- [INS protein co-treated with Dexamethasone co-treated with 1-Methyl-3-isobutylxanthine co-treated with the compound co-treated with bisphenol A] results in increased expression of PAXX mRNA (PMID 28628672)
- [INS protein co-treated with Dexamethasone co-treated with 1-Methyl-3-isobutylxanthine co-treated with the compound co-treated with bisphenol A] results in increased expression of PCOLCE mRNA (PMID 28628672)
- [INS protein co-treated with Dexamethasone co-treated with 1-Methyl-3-isobutylxanthine co-treated with the compound co-treated with bisphenol A] results in increased expression of PCSK9 mRNA (PMID 28628672)
- [INS protein co-treated with Dexamethasone co-treated with 1-Methyl-3-isobutylxanthine co-treated with the compound co-treated with bisphenol A] results in increased expression of PCYOX1 mRNA (PMID 28628672)
- [INS protein co-treated with Dexamethasone co-treated with 1-Methyl-3-isobutylxanthine co-treated with the compound co-treated with bisphenol A] results in increased expression of PDE1A mRNA (PMID 28628672)
- [INS protein co-treated with Dexamethasone co-treated with 1-Methyl-3-isobutylxanthine co-treated with the compound co-treated with bisphenol A] results in increased expression of PDE4A mRNA (PMID 28628672)
- [INS protein co-treated with Dexamethasone co-treated with 1-Methyl-3-isobutylxanthine co-treated with the compound co-treated with bisphenol A] results in increased expression of PDGFRA mRNA (PMID 28628672)
- [INS protein co-treated with Dexamethasone co-treated with 1-Methyl-3-isobutylxanthine co-treated with the compound co-treated with bisphenol A] results in increased expression of PDK4 mRNA (PMID 28628672)
- [INS protein co-treated with Dexamethasone co-treated with 1-Methyl-3-isobutylxanthine co-treated with the compound co-treated with bisphenol A] results in increased expression of PDLIM1 mRNA (PMID 28628672)
- [INS protein co-treated with Dexamethasone co-treated with 1-Methyl-3-isobutylxanthine co-treated with the compound co-treated with bisphenol A] results in increased expression of PDPN mRNA (PMID 28628672)
- [INS protein co-treated with Dexamethasone co-treated with 1-Methyl-3-isobutylxanthine co-treated with the compound co-treated with bisphenol A] results in increased expression of PDZRN3 mRNA (PMID 28628672)
- [INS protein co-treated with Dexamethasone co-treated with 1-Methyl-3-isobutylxanthine co-treated with the compound co-treated with bisphenol A] results in increased expression of PER2 mRNA (PMID 28628672)
- [INS protein co-treated with Dexamethasone co-treated with 1-Methyl-3-isobutylxanthine co-treated with the compound co-treated with bisphenol A] results in increased expression of PEX11A mRNA (PMID 28628672)
- [INS protein co-treated with Dexamethasone co-treated with 1-Methyl-3-isobutylxanthine co-treated with the compound co-treated with bisphenol A] results in increased expression of PEX13 mRNA (PMID 28628672)
- [INS protein co-treated with Dexamethasone co-treated with 1-Methyl-3-isobutylxanthine co-treated with the compound co-treated with bisphenol A] results in increased expression of PGAP3 mRNA (PMID 28628672)
- [INS protein co-treated with Dexamethasone co-treated with 1-Methyl-3-isobutylxanthine co-treated with the compound co-treated with bisphenol A] results in increased expression of PGGT1B mRNA (PMID 28628672)
- [INS protein co-treated with Dexamethasone co-treated with 1-Methyl-3-isobutylxanthine co-treated with the compound co-treated with bisphenol A] results in increased expression of PHF2 mRNA (PMID 28628672)
- [INS protein co-treated with Dexamethasone co-treated with 1-Methyl-3-isobutylxanthine co-treated with the compound co-treated with bisphenol A] results in increased expression of PHOSPHO2 mRNA (PMID 28628672)
- [INS protein co-treated with Dexamethasone co-treated with 1-Methyl-3-isobutylxanthine co-treated with the compound co-treated with bisphenol A] results in increased expression of PID1 mRNA (PMID 28628672)
- [INS protein co-treated with Dexamethasone co-treated with 1-Methyl-3-isobutylxanthine co-treated with the compound co-treated with bisphenol A] results in increased expression of PIEZO2 mRNA (PMID 28628672)
- [INS protein co-treated with Dexamethasone co-treated with 1-Methyl-3-isobutylxanthine co-treated with the compound co-treated with bisphenol A] results in increased expression of PIGF mRNA (PMID 28628672)
- [INS protein co-treated with Dexamethasone co-treated with 1-Methyl-3-isobutylxanthine co-treated with the compound co-treated with bisphenol A] results in increased expression of PIGH mRNA (PMID 28628672)
- [INS protein co-treated with Dexamethasone co-treated with 1-Methyl-3-isobutylxanthine co-treated with the compound co-treated with bisphenol A] results in increased expression of PIGQ mRNA (PMID 28628672)
- [INS protein co-treated with Dexamethasone co-treated with 1-Methyl-3-isobutylxanthine co-treated with the compound co-treated with bisphenol A] results in increased expression of PIGS mRNA (PMID 28628672)
- [INS protein co-treated with Dexamethasone co-treated with 1-Methyl-3-isobutylxanthine co-treated with the compound co-treated with bisphenol A] results in increased expression of PIK3C2B mRNA (PMID 28628672)
- [INS protein co-treated with Dexamethasone co-treated with 1-Methyl-3-isobutylxanthine co-treated with the compound co-treated with bisphenol A] results in increased expression of PIK3R1 mRNA (PMID 28628672)
- [INS protein co-treated with Dexamethasone co-treated with 1-Methyl-3-isobutylxanthine co-treated with the compound co-treated with bisphenol A] results in increased expression of PLA2G4C mRNA (PMID 28628672)
- [INS protein co-treated with Dexamethasone co-treated with 1-Methyl-3-isobutylxanthine co-treated with the compound co-treated with bisphenol A] results in increased expression of PLAU mRNA (PMID 28628672)
- [INS protein co-treated with Dexamethasone co-treated with 1-Methyl-3-isobutylxanthine co-treated with the compound co-treated with bisphenol A] results in increased expression of PLCD3 mRNA (PMID 28628672)
- [INS protein co-treated with Dexamethasone co-treated with 1-Methyl-3-isobutylxanthine co-treated with the compound co-treated with bisphenol A] results in increased expression of PLEKHF1 mRNA (PMID 28628672)
- [INS protein co-treated with Dexamethasone co-treated with 1-Methyl-3-isobutylxanthine co-treated with the compound co-treated with bisphenol A] results in increased expression of PLPP3 mRNA (PMID 28628672)
- [INS protein co-treated with Dexamethasone co-treated with 1-Methyl-3-isobutylxanthine co-treated with the compound co-treated with bisphenol A] results in increased expression of PLSCR4 mRNA (PMID 28628672)
- [INS protein co-treated with Dexamethasone co-treated with 1-Methyl-3-isobutylxanthine co-treated with the compound co-treated with bisphenol A] results in increased expression of PLTP mRNA (PMID 28628672)
- [INS protein co-treated with Dexamethasone co-treated with 1-Methyl-3-isobutylxanthine co-treated with the compound co-treated with bisphenol A] results in increased expression of PMP22 mRNA (PMID 28628672)
- [INS protein co-treated with Dexamethasone co-treated with 1-Methyl-3-isobutylxanthine co-treated with the compound co-treated with bisphenol A] results in increased expression of PODN mRNA (PMID 28628672)
- [INS protein co-treated with Dexamethasone co-treated with 1-Methyl-3-isobutylxanthine co-treated with the compound co-treated with bisphenol A] results in increased expression of POGLUT2 mRNA (PMID 28628672)
- [INS protein co-treated with Dexamethasone co-treated with 1-Methyl-3-isobutylxanthine co-treated with the compound co-treated with bisphenol A] results in increased expression of POLR2J2 mRNA (PMID 28628672)
- [INS protein co-treated with Dexamethasone co-treated with 1-Methyl-3-isobutylxanthine co-treated with the compound co-treated with bisphenol A] results in increased expression of POMGNT2 mRNA (PMID 28628672)
- [INS protein co-treated with Dexamethasone co-treated with 1-Methyl-3-isobutylxanthine co-treated with the compound co-treated with bisphenol A] results in increased expression of PPAP2A mRNA (PMID 28628672)
- [INS protein co-treated with Dexamethasone co-treated with 1-Methyl-3-isobutylxanthine co-treated with the compound co-treated with bisphenol A] results in increased expression of PPIC mRNA (PMID 28628672)
- [INS protein co-treated with Dexamethasone co-treated with 1-Methyl-3-isobutylxanthine co-treated with the compound co-treated with bisphenol A] results in increased expression of PPM1B mRNA (PMID 28628672)
- [INS protein co-treated with Dexamethasone co-treated with 1-Methyl-3-isobutylxanthine co-treated with the compound co-treated with bisphenol A] results in increased expression of PPM1D mRNA (PMID 28628672)
- [INS protein co-treated with Dexamethasone co-treated with 1-Methyl-3-isobutylxanthine co-treated with the compound co-treated with bisphenol A] results in increased expression of PPP1CB mRNA (PMID 28628672)
- [INS protein co-treated with Dexamethasone co-treated with 1-Methyl-3-isobutylxanthine co-treated with the compound co-treated with bisphenol A] results in increased expression of PPP1R1A mRNA (PMID 28628672)
- [INS protein co-treated with Dexamethasone co-treated with 1-Methyl-3-isobutylxanthine co-treated with the compound co-treated with bisphenol A] results in increased expression of PPP1R1C mRNA (PMID 28628672)
- [INS protein co-treated with Dexamethasone co-treated with 1-Methyl-3-isobutylxanthine co-treated with the compound co-treated with bisphenol A] results in increased expression of PPP1R9B mRNA (PMID 28628672)
- [INS protein co-treated with Dexamethasone co-treated with 1-Methyl-3-isobutylxanthine co-treated with the compound co-treated with bisphenol A] results in increased expression of PRDM11 mRNA (PMID 28628672)
- [INS protein co-treated with Dexamethasone co-treated with 1-Methyl-3-isobutylxanthine co-treated with the compound co-treated with bisphenol A] results in increased expression of PRDM2 mRNA (PMID 28628672)
- [INS protein co-treated with Dexamethasone co-treated with 1-Methyl-3-isobutylxanthine co-treated with the compound co-treated with bisphenol A] results in increased expression of PRICKLE2 mRNA (PMID 28628672)
- [INS protein co-treated with Dexamethasone co-treated with 1-Methyl-3-isobutylxanthine co-treated with the compound co-treated with bisphenol A] results in increased expression of PRIM2 mRNA (PMID 28628672)
- [INS protein co-treated with Dexamethasone co-treated with 1-Methyl-3-isobutylxanthine co-treated with the compound co-treated with bisphenol A] results in increased expression of PRKACG mRNA (PMID 28628672)
- [INS protein co-treated with Dexamethasone co-treated with 1-Methyl-3-isobutylxanthine co-treated with the compound co-treated with bisphenol A] results in increased expression of PRKG1 mRNA (PMID 28628672)
- [INS protein co-treated with Dexamethasone co-treated with 1-Methyl-3-isobutylxanthine co-treated with the compound co-treated with bisphenol A] results in increased expression of PROCR mRNA (PMID 28628672)
- [INS protein co-treated with Dexamethasone co-treated with 1-Methyl-3-isobutylxanthine co-treated with the compound co-treated with bisphenol A] results in increased expression of PRRG1 mRNA (PMID 28628672)
- [INS protein co-treated with Dexamethasone co-treated with 1-Methyl-3-isobutylxanthine co-treated with the compound co-treated with bisphenol A] results in increased expression of PSMG2 mRNA (PMID 28628672)
- [INS protein co-treated with Dexamethasone co-treated with 1-Methyl-3-isobutylxanthine co-treated with the compound co-treated with bisphenol A] results in increased expression of PSMG3-AS1 mRNA (PMID 28628672)
- [INS protein co-treated with Dexamethasone co-treated with 1-Methyl-3-isobutylxanthine co-treated with the compound co-treated with bisphenol A] results in increased expression of PTCH1 mRNA (PMID 28628672)
- [INS protein co-treated with Dexamethasone co-treated with 1-Methyl-3-isobutylxanthine co-treated with the compound co-treated with bisphenol A] results in increased expression of PTEN mRNA (PMID 28628672)
- [INS protein co-treated with Dexamethasone co-treated with 1-Methyl-3-isobutylxanthine co-treated with the compound co-treated with bisphenol A] results in increased expression of PTH1R mRNA (PMID 28628672)
- [INS protein co-treated with Dexamethasone co-treated with 1-Methyl-3-isobutylxanthine co-treated with the compound co-treated with bisphenol A] results in increased expression of PTMA mRNA (PMID 28628672)
- [INS protein co-treated with Dexamethasone co-treated with 1-Methyl-3-isobutylxanthine co-treated with the compound co-treated with bisphenol A] results in increased expression of PXMP4 mRNA (PMID 28628672)
- [INS protein co-treated with Dexamethasone co-treated with 1-Methyl-3-isobutylxanthine co-treated with the compound co-treated with bisphenol A] results in increased expression of PXYLP1 mRNA (PMID 28628672)
- [INS protein co-treated with Dexamethasone co-treated with 1-Methyl-3-isobutylxanthine co-treated with the compound co-treated with bisphenol A] results in increased expression of PYGO2 mRNA (PMID 28628672)
- [INS protein co-treated with Dexamethasone co-treated with 1-Methyl-3-isobutylxanthine co-treated with the compound co-treated with bisphenol A] results in increased expression of RAB18 mRNA (PMID 28628672)
- [INS protein co-treated with Dexamethasone co-treated with 1-Methyl-3-isobutylxanthine co-treated with the compound co-treated with bisphenol A] results in increased expression of RAB40B mRNA (PMID 28628672)
- [INS protein co-treated with Dexamethasone co-treated with 1-Methyl-3-isobutylxanthine co-treated with the compound co-treated with bisphenol A] results in increased expression of RAB7B mRNA (PMID 28628672)
- [INS protein co-treated with Dexamethasone co-treated with 1-Methyl-3-isobutylxanthine co-treated with the compound co-treated with bisphenol A] results in increased expression of RABL2A mRNA (PMID 28628672)
- [INS protein co-treated with Dexamethasone co-treated with 1-Methyl-3-isobutylxanthine co-treated with the compound co-treated with bisphenol A] results in increased expression of RAD21 mRNA (PMID 28628672)
- [INS protein co-treated with Dexamethasone co-treated with 1-Methyl-3-isobutylxanthine co-treated with the compound co-treated with bisphenol A] results in increased expression of RAI2 mRNA (PMID 28628672)
- [INS protein co-treated with Dexamethasone co-treated with 1-Methyl-3-isobutylxanthine co-treated with the compound co-treated with bisphenol A] results in increased expression of RALBP1 mRNA (PMID 28628672)
- [INS protein co-treated with Dexamethasone co-treated with 1-Methyl-3-isobutylxanthine co-treated with the compound co-treated with bisphenol A] results in increased expression of RARA mRNA (PMID 28628672)
- [INS protein co-treated with Dexamethasone co-treated with 1-Methyl-3-isobutylxanthine co-treated with the compound co-treated with bisphenol A] results in increased expression of RARRES1 mRNA (PMID 28628672)
- [INS protein co-treated with Dexamethasone co-treated with 1-Methyl-3-isobutylxanthine co-treated with the compound co-treated with bisphenol A] results in increased expression of RASD1 mRNA (PMID 28628672)
- [INS protein co-treated with Dexamethasone co-treated with 1-Methyl-3-isobutylxanthine co-treated with the compound co-treated with bisphenol A] results in increased expression of RASL10B mRNA (PMID 28628672)
- [INS protein co-treated with Dexamethasone co-treated with 1-Methyl-3-isobutylxanthine co-treated with the compound co-treated with bisphenol A] results in increased expression of RASL11A mRNA (PMID 28628672)
- [INS protein co-treated with Dexamethasone co-treated with 1-Methyl-3-isobutylxanthine co-treated with the compound co-treated with bisphenol A] results in increased expression of RASSF1 mRNA (PMID 28628672)
- [INS protein co-treated with Dexamethasone co-treated with 1-Methyl-3-isobutylxanthine co-treated with the compound co-treated with bisphenol A] results in increased expression of RASSF4 mRNA (PMID 28628672)
- [INS protein co-treated with Dexamethasone co-treated with 1-Methyl-3-isobutylxanthine co-treated with the compound co-treated with bisphenol A] results in increased expression of RBM17 mRNA (PMID 28628672)
- [INS protein co-treated with Dexamethasone co-treated with 1-Methyl-3-isobutylxanthine co-treated with the compound co-treated with bisphenol A] results in increased expression of RCBTB2 mRNA (PMID 28628672)
- [INS protein co-treated with Dexamethasone co-treated with 1-Methyl-3-isobutylxanthine co-treated with the compound co-treated with bisphenol A] results in increased expression of RCOR3 mRNA (PMID 28628672)
- [INS protein co-treated with Dexamethasone co-treated with 1-Methyl-3-isobutylxanthine co-treated with the compound co-treated with bisphenol A] results in increased expression of RDH14 mRNA (PMID 28628672)
- [INS protein co-treated with Dexamethasone co-treated with 1-Methyl-3-isobutylxanthine co-treated with the compound co-treated with bisphenol A] results in increased expression of RECK mRNA (PMID 28628672)
- [INS protein co-treated with Dexamethasone co-treated with 1-Methyl-3-isobutylxanthine co-treated with the compound co-treated with bisphenol A] results in increased expression of REEP5 mRNA (PMID 28628672)
- [INS protein co-treated with Dexamethasone co-treated with 1-Methyl-3-isobutylxanthine co-treated with the compound co-treated with bisphenol A] results in increased expression of RELL1 mRNA (PMID 28628672)
- [INS protein co-treated with Dexamethasone co-treated with 1-Methyl-3-isobutylxanthine co-treated with the compound co-treated with bisphenol A] results in increased expression of REV3L mRNA (PMID 28628672)
- [INS protein co-treated with Dexamethasone co-treated with 1-Methyl-3-isobutylxanthine co-treated with the compound co-treated with bisphenol A] results in increased expression of RFK mRNA (PMID 28628672)
- [INS protein co-treated with Dexamethasone co-treated with 1-Methyl-3-isobutylxanthine co-treated with the compound co-treated with bisphenol A] results in increased expression of RFX5 mRNA (PMID 28628672)
- [INS protein co-treated with Dexamethasone co-treated with 1-Methyl-3-isobutylxanthine co-treated with the compound co-treated with bisphenol A] results in increased expression of RGMA mRNA (PMID 28628672)
- [INS protein co-treated with Dexamethasone co-treated with 1-Methyl-3-isobutylxanthine co-treated with the compound co-treated with bisphenol A] results in increased expression of RIMBP3 mRNA (PMID 28628672)
- [INS protein co-treated with Dexamethasone co-treated with 1-Methyl-3-isobutylxanthine co-treated with the compound co-treated with bisphenol A] results in increased expression of RMDN1 mRNA (PMID 28628672)
- [INS protein co-treated with Dexamethasone co-treated with 1-Methyl-3-isobutylxanthine co-treated with the compound co-treated with bisphenol A] results in increased expression of RMDN2 mRNA (PMID 28628672)
- [INS protein co-treated with Dexamethasone co-treated with 1-Methyl-3-isobutylxanthine co-treated with the compound co-treated with bisphenol A] results in increased expression of RNF13 mRNA (PMID 28628672)
- [INS protein co-treated with Dexamethasone co-treated with 1-Methyl-3-isobutylxanthine co-treated with the compound co-treated with bisphenol A] results in increased expression of RNF170 mRNA (PMID 28628672)
- [INS protein co-treated with Dexamethasone co-treated with 1-Methyl-3-isobutylxanthine co-treated with the compound co-treated with bisphenol A] results in increased expression of RNF185 mRNA (PMID 28628672)
- [INS protein co-treated with Dexamethasone co-treated with 1-Methyl-3-isobutylxanthine co-treated with the compound co-treated with bisphenol A] results in increased expression of RNF220 mRNA (PMID 28628672)
- [INS protein co-treated with Dexamethasone co-treated with 1-Methyl-3-isobutylxanthine co-treated with the compound co-treated with bisphenol A] results in increased expression of RNF26 mRNA (PMID 28628672)
- [INS protein co-treated with Dexamethasone co-treated with 1-Methyl-3-isobutylxanthine co-treated with the compound co-treated with bisphenol A] results in increased expression of ROCK2 mRNA (PMID 28628672)
- [INS protein co-treated with Dexamethasone co-treated with 1-Methyl-3-isobutylxanthine co-treated with the compound co-treated with bisphenol A] results in increased expression of ROGDI mRNA (PMID 28628672)
- [INS protein co-treated with Dexamethasone co-treated with 1-Methyl-3-isobutylxanthine co-treated with the compound co-treated with bisphenol A] results in increased expression of ROR1 mRNA (PMID 28628672)
- [INS protein co-treated with Dexamethasone co-treated with 1-Methyl-3-isobutylxanthine co-treated with the compound co-treated with bisphenol A] results in increased expression of RRAS mRNA (PMID 28628672)
- [INS protein co-treated with Dexamethasone co-treated with 1-Methyl-3-isobutylxanthine co-treated with the compound co-treated with bisphenol A] results in increased expression of RSU1 mRNA (PMID 28628672)
- [INS protein co-treated with Dexamethasone co-treated with 1-Methyl-3-isobutylxanthine co-treated with the compound co-treated with bisphenol A] results in increased expression of SALL2 mRNA (PMID 28628672)
- [INS protein co-treated with Dexamethasone co-treated with 1-Methyl-3-isobutylxanthine co-treated with the compound co-treated with bisphenol A] results in increased expression of SAMD14 mRNA (PMID 28628672)
- [INS protein co-treated with Dexamethasone co-treated with 1-Methyl-3-isobutylxanthine co-treated with the compound co-treated with bisphenol A] results in increased expression of SAP18 mRNA (PMID 28628672)
- [INS protein co-treated with Dexamethasone co-treated with 1-Methyl-3-isobutylxanthine co-treated with the compound co-treated with bisphenol A] results in increased expression of SAP30L mRNA (PMID 28628672)
- [INS protein co-treated with Dexamethasone co-treated with 1-Methyl-3-isobutylxanthine co-treated with the compound co-treated with bisphenol A] results in increased expression of SAP30 mRNA (PMID 28628672)
- [INS protein co-treated with Dexamethasone co-treated with 1-Methyl-3-isobutylxanthine co-treated with the compound co-treated with bisphenol A] results in increased expression of SAR1A mRNA (PMID 28628672)
- [INS protein co-treated with Dexamethasone co-treated with 1-Methyl-3-isobutylxanthine co-treated with the compound co-treated with bisphenol A] results in increased expression of SBSPON mRNA (PMID 28628672)
- [INS protein co-treated with Dexamethasone co-treated with 1-Methyl-3-isobutylxanthine co-treated with the compound co-treated with bisphenol A] results in increased expression of SCAND2P mRNA (PMID 28628672)
- [INS protein co-treated with Dexamethasone co-treated with 1-Methyl-3-isobutylxanthine co-treated with the compound co-treated with bisphenol A] results in increased expression of SDF2 mRNA (PMID 28628672)
- [INS protein co-treated with Dexamethasone co-treated with 1-Methyl-3-isobutylxanthine co-treated with the compound co-treated with bisphenol A] results in increased expression of SDHAF3 mRNA (PMID 28628672)
- [INS protein co-treated with Dexamethasone co-treated with 1-Methyl-3-isobutylxanthine co-treated with the compound co-treated with bisphenol A] results in increased expression of SEC11B mRNA (PMID 28628672)

Compound: Indomethacin (MeSH D007213)
